Organism: Homo sapiens
Source: HGNC, mainclass

Members (22):
1. HLA-A, HLA-B, HLA-C, HLA-DMA, HLA-DMB, HLA-DOA, HLA-DOB, HLA-DPA1, HLA-DPB1, HLA-DQA1, HLA-DQA2, HLA-DQB1, HLA-DQB2, HLA-DRA, HLA-DRB1, HLA-DRB3, HLA-DRB4, HLA-DRB5, HLA-E, HLA-F, HLA-G, HLA-H

Category: Histocompatibility complex